Organism: Helicobacter pylori J99
EC: 3.5.2.6
Specific function: Slowly hydrolyzes 6-aminopenicillinic acid and 7-aminocephalosporanic acid (ACA) derivatives. May be involved in the synthesis of the cell wall peptidoglycan (By similarity).
Domains: Sel1 (PF08238)

Associated metabolites:
7-Aminocephalosporanic acid

Gene Ontology:
Biological process: response to antibiotic
Cellular component: extracellular region
Molecular function: beta-lactamase activity

References:
PMID 9923682

Protein: Beta-lactamase HcpA (gene HCPA, UniProt Q9ZMM1, HMDBP12350); also called Cysteine-rich 28 kDa protein